# Ephrin-A1 (gene EFNA1, UniProt Q3ZC64, BMDBP02588)

Organism: Bos taurus
Type: enzyme
Specific function: Cell surface GPI-bound ligand for Eph receptors, a family of receptor tyrosine kinases which are crucial for migration, repulsion and adhesion during neuronal, vascular and epithelial development. Binds promiscuously Eph receptors residing on adjacent cells, leading to contact-dependent bidirectional signaling into neighboring cells. Plays an important role in angiogenesis and tumor neovascularization. The recruitment of VAV2, VAV3 and PI3-kinase p85 subunit by phosphorylated EPHA2 is critical for EFNA1-induced RAC1 GTPase activation and vascular endothelial cell migration and assembly. Exerts anti-oncogenic effects in tumor cells through activation and down-regulation of EPHA2. Activates EPHA2 by inducing tyrosine phosphorylation which leads to its internalization and degradation. Acts as a negative regulator in the tumorigenesis of gliomas by down-regulating EPHA2 and FAK. Can evoke collapse of embryonic neuronal growth cone and regulates dendritic spine morphogenesis (By similarity).

## Associated metabolites
L-Tyrosine